MNXR178529: RXN0-902.c

Reaction: xanthine (MNXM174) = hypoxanthine (MNXM732487) + H2O (WATER)
Not balanced or not checked.
Compounds:
- xanthine (MNXM174; chebi:17712), C5H4N4O2, charge 0, SMILES O=C1NC(=O)C2=C(NC=N2)N1
- hypoxanthine (MNXM732487; chebi:17368), C5H4N4O, charge 0, SMILES O=C1NC=NC2=C1NC=N2
- H2O (WATER; mnx:WATER), H2O, charge 0, SMILES [H]O[H]

The same reaction in each source database:
- ModelSEED rxn28797 (RXN0-902.c): H2O + HYXN = 2 H+ + XAN
